Beta-D-glucosides (cpd22453) in ModelSEED biochemistry

formula C6H11O6R, charge 0; SMILES *O[C@@H]1O[C@H](CO)[C@@H](O)[C@H](O)[C@H]1O

Synonyms: a beta-D glucoside

MetaCyc Beta-D-glucosides

Consumed in:
- H2O + Beta-D-glucosides <=> beta-D-Glucose + Non-Glucosylated-Glucose-Acceptors (rxn17947, EC 3.2.1.21)
- H2O + Beta-D-glucosides <=> D-Glucose + Non-Glucosylated-Glucose-Acceptors (rxn47486)